Reactions and enzymes of one metabolic pathway
- formate:CoB-CoM heterodisulfide,ferredoxin reductase (EC 1.8.98.6): 2 CO2 + 2 reduced ferredoxin [iron-sulfur] cluster + CoB + CoM + 2 H+ = 2 formate + 2 oxidized ferredoxin [iron-sulfur] cluster + CoM-S-S-CoB
   note: natural substrates, generic, protein
   ids: MetaCyc RXN-18529; BRENDA BR52242
Gene names in square brackets are Swiss-Prot proteins with that EC number.

Pathway: coenzyme B/coenzyme M regeneration V (formate-dependent) (MetaCyc pathway; reactions matched in BKMS-react)